fusarin C biosynthetic gene cluster (FunBGCs FBGC00271)

Organism: Fusarium fujikuroi IMI 58289
Core enzymes: PKS-NRPS

Genes, in cluster order
- fus1 (FFUJ_10058; CCT73260.1; 3916 aa, -): polyketide synthase-nonribosomal peptide synthetase Fus1
- fus2 (FFUJ_10057; CCT73261.1; 419 aa, +): hydrolase Fus2
- fus3 (FFUJ_10056; CCT73262.1; 210 aa, +): glutathione S-transferase Fus3
- fus4 (FFUJ_10055; CCT73263.1; 439 aa, -): aspartic protease Fus4
- fus5 (FFUJ_10054; CCT73264.1; 233 aa, +): esterase Fus5
- fus6 (FFUJ_10053; CCT73265.1; 555 aa, +): major facilitator superfamily transporter Fus6
- fus7 (FFUJ_10052; CCT74093.1; 461 aa, +): aldehyde dehydrogenase Fus7
- fus8 (FFUJ_10051; CCT73266.1; 514 aa, +): cytochrome P450 monooxygenase Fus8
- fus9 (FFUJ_10050; CCT73267.1; 355 aa, +): methyltransferase Fus9

References: PMID 23932525, doi:10.1016/j.chembiol.2013.07.004